MNXR116030: enoyl-CoA hydratase

Reaction: a long-chain (3S)-3-hydroxyacyl-CoA = a long-chain (2E)-2-enoyl-CoA + H2O
Not balanced or not checked.
Compounds:
- a long-chain (3S)-3-hydroxyacyl-CoA (MNXM114627; metacycM:Long-Chain-3S-Hydroxyacyl-CoAs), C34H55N7O18P3S*, charge -4, SMILES [*]CCCCCCCCCC[C@H](O)CC(=O)SCCNC(=O)CCNC(=O)[C@H](O)C(C)(C)COP(=O)([O-])OP(=O)([O-])OC[C@H]1O[C@@H](N2C=NC3=C2N=CN=C3N)[C@H](O)[C@@H]1OP(=O)([O-])[O-]
- a long-chain (2E)-2-enoyl-CoA (MNXM12136; metacycM:Long-Chain-Trans-23-Dehydroacyl-CoA), C34H53N7O17P3S*, charge -4, SMILES [*]CCCCCCCCCC/C=C/C(=O)SCCNC(=O)CCNC(=O)[C@H](O)C(C)(C)COP(=O)([O-])OP(=O)([O-])OC[C@H]1O[C@@H](N2C=NC3=C2N=CN=C3N)[C@H](O)[C@@H]1OP(=O)([O-])[O-]
- H2O (WATER; mnx:WATER), H2O, charge 0, SMILES [H]O[H]
EC numbers: 4.2.1.17 (enoyl-CoA hydratase)

The same reaction in each source database:
- MetaCyc LONG-CHAIN-ENOYL-COA-HYDRATASE-RXN: a long-chain (3S)-3-hydroxyacyl-CoA <=> a long-chain (2E)-2-enoyl-CoA + H2O
